N6-L-threonylcarbamoyladenosine37-modified tRNA biosynthesis

Organisms with evidence: Escherichia coli str. K-12 substr. MG1655
Source: MetaCyc

Identifier: PWY0-1587
Pathway class: Nucleic Acid Processing
Linked pathways: L-threonine -> L-threonine biosynthesis
Expected taxonomic range: Eukaryota; Bacteria; Archaea

Steps:
1. L-threonine + hydrogencarbonate + ATP <=> (L-threonylcarbamoyl)adenylate + diphosphate + H2O (EC 2.7.7.87; RXN-14569)
   enzyme: threonylcarbamoyl-AMP synthase [Escherichia coli], encoded by tsaC (b3282); activated by hydrogencarbonate; located in cytosol
2. (L-threonylcarbamoyl)adenylate + an adenine37 in tRNA => an N6-L-threonylcarbamoyladenine37 in tRNA + AMP + H+ (EC 2.3.1.234; RXN-14570)
   enzyme: N6-L-threonylcarbamoyladenine synthase [Escherichia coli], encoded by tsaE (b4168) + tsaD (b3064) + tsaB (b1807); located in cytosol

Genes (4): tsaC, tsaE, tsaD, tsaB
